TOMM34 (Homo sapiens): relations recorded in Comparative Toxicogenomics Database
Gene-to-gene relations here were derived automatically, often by joining two papers through a shared chemical. They need not mean that one gene acts on the other.

TOMM34 has its state changed by ABCC1 [PMID 12018890, 23052202, 26598702]; AQP9 [PMID 15336539, 16968895, 19100828, 23563754, 25953102, 26598702]; CSF3 [PMID 22940758, 26598702]; SLC2A1 [PMID 17064664, 26598702].
TOMM34 is affected by Arsenic [PMID 32525701]; Arsenic Trioxide [PMID 26598702]; Bisphenol B [PMID 34186270]; CGP 52608 [PMID 28238834]; Cuprizon [PMID 34122009]; FR900359 [PMID 37730182]; N(alpha)-methyl-L-tryptophan [PMID 31054353]; T-2 toxin [PMID 31863870]; aflatoxin B1 [PMID 22100608]; all-trans-retinoic acid [PMID 33167477]; aristolochic acid A [PMID 33212167]; benzatropine [PMID 34122009]; benzo[a]pyrene [PMID 27901495]; bisphenol A [PMID 29275510, 30816183, 32528016]; cannabidiol [PMID 34122009]; copper(II) sulfate [PMID 19549813]; cyclosporin A [PMID 25562108]; deguelin [PMID 33512557]; iron dichloride [PMID 35984750]; ivermectin [PMID 32959892]; methylparaben [PMID 31745603]; nickel sulfate [PMID 16780908]; paracetamol [PMID 17585979, 25704631, 29067470]; paraquat [PMID 35182771]; perfluorooctanoic acid [PMID 26879310].
TOMM34 is affected by pyrimidifen [PMID 33512557]; rotenone [PMID 23186747, 33512557]; sodium arsenite [PMID 29361514, 34032870]; thapsigargin [PMID 22378314]; titanium dioxide [PMID 30910687]; tunicamycin [PMID 22378314]; valproic acid [PMID 25979313].
TOMM34 is in a complex with RORA.